Pyridoxal 5'-phosphate salvage in Haemophilus ducreyi (strain 35000HP / ATCC 700724)

Class: Cofactor metabolism

Sub-pathway: pyridoxal 5'-phosphate from pyridoxamine 5'-phosphate
Step 1 of 1: Pyridoxine/pyridoxamine 5'-phosphate oxidase, gene pdxH (HD_0214), UniProt Q7VP83, EC 1.4.3.5
  pyridoxamine 5'-phosphate + O2 + H2O = pyridoxal 5'-phosphate + H2O2 + NH4(+) [RHEA:15817]
  pyridoxine 5'-phosphate + O2 = pyridoxal 5'-phosphate + H2O2 [RHEA:15149]
  Cofactors: FMN
  Evidence for the pathway: by sequence model

Sub-pathway: pyridoxal 5'-phosphate from pyridoxine 5'-phosphate
Step 1 of 1: Pyridoxine/pyridoxamine 5'-phosphate oxidase, gene pdxH (HD_0214), UniProt Q7VP83, EC 1.4.3.5
  pyridoxamine 5'-phosphate + O2 + H2O = pyridoxal 5'-phosphate + H2O2 + NH4(+) [RHEA:15817]
  pyridoxine 5'-phosphate + O2 = pyridoxal 5'-phosphate + H2O2 [RHEA:15149]
  Cofactors: FMN
  Function: Catalyzes the oxidation of either pyridoxine 5'-phosphate (PNP) or pyridoxamine 5'-phosphate (PMP) into pyridoxal 5'-phosphate (PLP).
  Evidence for the pathway: by sequence model
